# rivanicline
Type: synthetic organic

Targets:
nicotinic acetylcholine receptor α4 subunit [Chrna4] (agonist, selective; pKi 7.6; rat; PMID 8968366)
nicotinic acetylcholine receptor α4 subunit [CHRNA4] (agonist, selective; pKi 7.6; human; PMID 14698195)